Pathway figure: Proposed model of the p8-regulated autophagy signaling pathway in response to palmitic acid stress
Paper: The Transcription Factor p8 Regulates Autophagy in Response to Palmitic Acid Stress via a Mammalian Target of Rapamycin (mTOR)-independent Signaling Pathway. Sheng-Nan Jia, et al. J Biol Chem. 2016 Feb 26;291(9):4462-4472. PMC4813474, F10
Automatic matches of the figure's words to Homo sapiens gene names (unchecked): ATF4, ATF6, EIF2A
